PLEKHF1 (pleckstrin homology domain containing, family F (with FYVE domain) member 1)
Signalling relations curated in SPIKE. Organism: Homo sapiens.

- Interacts with: C16orf82 (Y2H) [PMID 16189514]; KIFBP (IP) [PMID 16189514, 16713569]; TNNT1 (IP) [PMID 16189514]